# Panobinostat lactate (JAN)
KEGG drug D10019
Also called: Farydak (TN)

Properties
Formula: C21H23N3O2. C3H6O3
Exact mass: 439.2107
Mol weight: 439.50

Efficacy
Antineoplastic, Histone deacetylase inhibitor

Pathways of the targets
Cell cycle (hsa04110)
Notch signaling pathway (hsa04330)
Pathways in cancer (hsa05200)

Metabolism
Enzyme: CYP3A4

Interactions
CYP inhibition: CYP2D6

Class
Antineoplastic
DG03133  Histone deacetylase inhibitor
Metabolizing enzyme substrate
DG01633  CYP3A/CYP3A4 substrate
DG02913  CYP3A4 substrate
Metabolizing enzyme inhibitor
DG01645  CYP2D6 inhibitor

Classification
Anatomical Therapeutic Chemical (ATC) classification > L ANTINEOPLASTIC AND IMMUNOMODULATING AGENTS > L01 ANTINEOPLASTIC AGENTS > L01X OTHER ANTINEOPLASTIC AGENTS > L01XH Histone deacetylase (HDAC) inhibitors > L01XH03 Panobinostat
USP drug classification > Antineoplastics > Molecular Target Inhibitors > Panobinostat
Drug groups > Antineoplastic > DG03133  Histone deacetylase inhibitor > DG01403  Panobinostat
Drug groups > Metabolizing enzyme substrate > DG01633  CYP3A/CYP3A4 substrate > DG02913  CYP3A4 substrate > DG01403  Panobinostat
Drug groups > Metabolizing enzyme inhibitor > DG01645  CYP2D6 inhibitor > DG01403  Panobinostat
Target-based classification of drugs > Enzymes > Hydrolases (EC3) > Histone deacetylase > HDAC
New drug approvals in the USA [br08319.html] > New molecular entities and new therapeutic biological products
New drug approvals in Europe [br08329.html] > European public assessment reports (EPAR) authorised medicine
New drug approvals in Japan [br08318.html] > Drugs with new active ingredients
New drug approvals in the USA, Europe and Japan [br08328.html] > Approval dates by FDA, EMA and PMDA
Drug metabolizing enzymes and transporters [br08309.html] > Drug metabolizing enzymes

Comment
ATC code: L01XH03
Chemical structure group: DG01403

Cross-references
PubChem: 135626740
ChEBI: 85991
LigandBox: D10019
